Role and mechanism of the AMPK pathway in waterborne Zn exposure influencing the hepatic energy metabolism of Synechogobius hasta
Role and mechanism of the AMPK pathway in waterborne Zn exposure influencing the hepatic energy metabolism of Synechogobius hasta. Kun Wu, et al. Sci Rep. 2016;6:38716. PMC5146659, Figure 5

The colours of ellipses were shaded according to significance level. Red: the mRNA levels of Zn-exposed fish were significantly higher than those in the control (Probability ≥0.8, and the absolute value of log2(Ratio) ≥ 1). Green: the mRNA levels of Zn-exposed fish were significantly lower than those in the control (Probability ≥0.8, and the absolute value of log2(Ratio) ≥ 1). Grey: not DEGs.

Automatic matches of the figure's words to Homo sapiens gene names (unchecked): PKD1, PKD2, RHEB, FAS, MTOR, CCND1
